Reaction: D-glucose (MNXM1364061) + NADP(+) (MNXM5) = D-gluconate (MNXM341) + NADPH (MNXM738702)
Not balanced or not checked.
Compounds:
- D-glucose (MNXM1364061; chebi:4167), C6H12O6, charge 0, SMILES OC[C@H]1OC(O)[C@H](O)[C@@H](O)[C@@H]1O
- NADP(+) (MNXM5; chebi:58349), C21H25N7O17P3, charge -3, SMILES NC(=O)C1=CC=C[N+]([C@@H]2O[C@H](COP(=O)([O-])OP(=O)([O-])OC[C@H]3O[C@@H](N4C=NC5=C4N=CN=C5N)[C@H](OP(=O)([O-])[O-])[C@@H]3O)[C@@H](O)[C@H]2O)=C1
- D-gluconate (MNXM341; chebi:18391), C6H11O7, charge -1, SMILES O=C([O-])[C@H](O)[C@@H](O)[C@H](O)[C@H](O)CO
- NADPH (MNXM738702; chebi:57783), C21H26N7O17P3, charge -4, SMILES NC(=O)C1=CN([C@@H]2O[C@H](COP(=O)([O-])OP(=O)([O-])OC[C@H]3O[C@@H](N4C=NC5=C4N=CN=C5N)[C@H](OP(=O)([O-])[O-])[C@@H]3O)[C@@H](O)[C@H]2O)C=CC1

The same reaction in each source database:
- BiGG: D-Gluconate + Nicotinamide adenine dinucleotide phosphate - reduced = D-Glucose + Nicotinamide adenine dinucleotide phosphate
- SABIO-RK: NADP+ + D-Glucose = H+ + NADPH + D-Gluconate

Names: glucose 1-dehydrogenase [NAD(P)(+)]
EC numbers: 1.1.1.47 (glucose 1-dehydrogenase [NAD(P)(+)])
Source identifiers: BiGG GLCD, SABIO-RK 7127
MetaNetX MNXR133213
